EC 4.1.1.33: diphosphomevalonate decarboxylase (BRENDA) (part 1 of 3)
Reaction: ATP + (R)-5-diphosphomevalonate = ADP + phosphate + isopentenyl diphosphate + CO2
Class: Lyases > Carbon-carbon lyases > Carboxy-lyases
Synonyms: More, Decarboxylase, pyrophosphomevalonate, Pyrophosphomevalonate decarboxylase, Mevalonate-5-pyrophosphate decarboxylase, Pyrophosphomevalonic acid decarboxylase, 5-Pyrophosphomevalonate decarboxylase, Mevalonate 5-diphosphate decarboxylase, Mevalonate (diphospho)decarboxylase, Mevalonate pyrophosphate decarboxylase, MDP, mevalonate pyrophosphate decraboxylase, mevalonate diphosphate decarboxylase, MVD, MPD, MDD, mevalonate 5'-diphosphate decarboxylase, diphosphomevalonate decarboxylase, DPM-DC, scMVD, mevalonate diphospho decarboxylase, ScMDD, ScMDD1, ScMDD2, phosphomevalonate decarboxylase, PMD, SSO2989, DMD, MvaD, diphosphomevalonte decarboxylase, Fjoh_1389
BRENDA pathways: mevalonate metabolism
KEGG pathways: Biosynthesis of secondary metabolites; Terpenoid backbone biosynthesis
MetaCyc pathways: isoprene biosynthesis II (engineered); mevalonate pathway I (eukaryotes and bacteria)

Protein:
- Gallus gallus, Saccharomyces cerevisiae, Rattus norvegicus, Arachis hypogaea, Cymbopogon citratus, Oryza sativa, Pisum sativum, Vigna radiata, Sus scrofa, Homo sapiens, Mus musculus, Trypanosoma brucei, Cavia porcellus, Ganoderma lucidum, Ganoderma lucidum HG, Streptococcus pneumoniae, Haloferax volcanii, Flavobacterium johnsoniae, Staphylococcus aureus [Alvear 1982, Cardemil 1983, Jabalquinto 1983, Gonzalez-Pacanowska 1985, Cardemil 1985, Jabalquinto 1981, Lalitha 1985, Chiew 1987, Jabalquinto 1987, Iyengar 1986, Gonzalez-Pacanowska 1986, Nunez 1997, Toth 1996, Michihara 1997, Alvear 1989, Jabalquinto 1989, Hulcher 1991, Sawamura 1992, Iglesias 1989, Michihara 2001a, Michihara 2001b, Michihara 2001c, Michihara 2002, Michihara 2003a, Michihara 2003b]
- further papers [Michihara 2003c, Cordier 1999a, Hogenboom 2004, Byres 2005, Qiu 2006a, Qiu 2006b, Qiu 2007, Wang 2008, Michihara 2008, Shimatani 2009, Ren 2010, Lefurgy 2010, Rothwell 2009, Reuther 2011, Vannice 2014, Hayakawa 2017, Addo 2016]
- A0A0F6WBJ2; Bacopa monnieri [Abbassi 2015, Abbassi 2016]
- A0A0H2XIV6; Staphylococcus aureus [Byres 2007]
- A0A0H3WJ12; Hevea brasiliensis [Wu 2017]
- A0A0M4FQ19; Euphorbia helioscopia [Chai 2017]
- F6K7K1; Catharanthus roseus [Simkin 2011]
- HbPMD (A9ZN03); Hevea brasiliensis [Wu 2018]
- mvaD (Q9FD73); Staphylococcus epidermidis [Barta 2011, Barta 2012, Skaff 2015]
- MVD (G9BIY1); Ganoderma lucidum, Ganoderma lucidum HG [Shi 2012]
- MVD (P53602); Homo sapiens [Voynova 2008]
- Mvd (Q62967); Rattus norvegicus [Michihara 2010, Michihara 2015]
- MVD1 (O23722); Arabidopsis thaliana [Cordier 1999b]
- MVD1 (P32377); Saccharomyces cerevisiae [Krepkiy 2005, Krepkiy 2004, Byres 2007, Weerasinghe 2010, Gogerty 2010]
- MVD2 (F8QQQ7); Panax ginseng [Kim 2014]
- Q5UCT8; Ginkgo biloba [Pang 2006]
- SSO2989 (Q97UL5); Saccharolobus solfataricus, Saccharolobus solfataricus DSM 1617, Saccharolobus solfataricus P2 [Nishimura 2013, Hattori 2015]
- SSO2989 (Q97UL5) (i.e. Sulfolobus solfataricus); Saccharolobus solfataricus, Saccharolobus solfataricus ATCC 35092, Saccharolobus solfataricus DSM 1617, Saccharolobus solfataricus JCM 11322, Saccharolobus solfataricus P2 [Motoyama 2017]
- Tb10.05.0010 (Q388P2); Trypanosoma brucei [Byres 2007]

Reaction and mechanism:
- ATP + (R)-5-diphosphomevalonate = ADP + phosphate + isopentenyl diphosphate + CO2 (catalytic mechanism of this rare type of decarboxylase, the enzyme is bifunctional showing the reactions of diphosphomevalonate decarboxylase (EC 4.1.1.33) and mevalonate 3-kinase (EC 2.7.1.185), overview); Saccharolobus solfataricus [Motoyama 2017]
- ATP + (R)-5-diphosphomevalonate = ADP + phosphate + isopentenyl diphosphate + CO2 (mechanism); Saccharomyces cerevisiae [Cardemil 1983]
- ATP + (R)-5-diphosphomevalonate = ADP + phosphate + isopentenyl diphosphate + CO2 (ordered sequential mechanism with mevalonate 5-diphosphate as the first substrate to bind to the enzyme); Gallus gallus [Jabalquinto 1989]
- ATP + (R)-5-diphosphomevalonate = ADP + phosphate + isopentenyl diphosphate + CO2 (sequential mechanism); Gallus gallus [Cardemil 1985]
- ATP + (R)-5-diphosphomevalonate = ADP + phosphate + isopentenyl diphosphate + CO2 (thiophosphoryl group transfer proceeds with inversion of configuration at phosphorus); Gallus gallus [Iyengar 1986]

Natural substrates and products:
- liver-specific induction of the enzyme by pravastatin; Mus musculus [Michihara 2003a]
- major enzyme involved in cholesterol biosynthesis in rat liver; Rattus norvegicus [Michihara 2001a]
- the enzyme is involved in cholesterol biosynthesis; Rattus norvegicus [Michihara 2003b]
- ATP + (R)-5-diphosphomevalonate -> ADP + phosphate + isopentenyl diphosphate + CO2; Cavia porcellus, Haloferax volcanii, Ganoderma lucidum, Ganoderma lucidum HG, Catharanthus roseus, Saccharolobus solfataricus, Saccharolobus solfataricus P2, Saccharolobus solfataricus JCM 11322, Saccharolobus solfataricus ATCC 35092, Saccharolobus solfataricus DSM 1617 [Shimatani 2009, Vannice 2014, Shi 2012, Simkin 2011, Motoyama 2017]
- ATP + (R)-5-diphosphomevalonate -> ADP + phosphate + isopentenyl diphosphate + CO2 (the enzyme catalyzes a reaction of the classical mevalonate pathway); Saccharolobus solfataricus, Saccharolobus solfataricus P2, Saccharolobus solfataricus DSM 1617 [Nishimura 2013]
- ATP + (R)-5-diphosphomevalonate -> ADP + phosphate + isopentenyl diphosphate + CO2 (the enzyme is implicated in latex metabolism); Hevea brasiliensis [Wu 2018]
- ATP + (R)-5-diphosphomevalonate => ADP + phosphate + isopentenyl diphosphate + CO2; Staphylococcus epidermidis [Barta 2012]
- ATP + 5-diphosphomevalonate -> ADP + phosphate + isopentenyl diphosphate + CO2; Saccharomyces cerevisiae, Homo sapiens, Streptococcus pneumoniae [Weerasinghe 2010, Rothwell 2009, Gogerty 2010, Reuther 2011]
- ATP + 5-diphosphomevalonate -> ADP + phosphate + isopentenyl diphosphate + CO2 (enzyme activity is increased by 5fold after feeding young rats 2.5% cholestyramine for ten days to four weeks); Rattus norvegicus [Hulcher 1991]
- ATP + 5-diphosphomevalonate -> ADP + phosphate + isopentenyl diphosphate + CO2 (enzyme catalyzes one of the early steps in the biosynthesis of cholesterol from mevalonic acid); Saccharomyces cerevisiae [Cardemil 1983]
- ATP + 5-diphosphomevalonate -> ADP + phosphate + isopentenyl diphosphate + CO2 (the enzyme is responsible for regulation of cholesterogenesis. Response to lipoprotein content of culture medium); Homo sapiens [Nunez 1997]
- ATP + 5-diphosphomevalonate -> ADP + phosphate + isopentenyl diphosphate + CO2 (the enzyme may play a significant role in the coordinate regulation of the enzymes implied in cholesterol biosynthesis); Gallus gallus [Gonzalez-Pacanowska 1986]
- ATP + 5-diphosphomevalonate -> ADP + phosphate + isopentenyl diphosphate + CO2 (the enzyme may play a significant role in the regulation of cholesterol synthesis in the small intestine); Gallus gallus [Gonzalez-Pacanowska 1985]

Substrates and products:
- NMR analysis of the product; Saccharolobus solfataricus, Saccharolobus solfataricus P2, Saccharolobus solfataricus JCM 11322, Saccharolobus solfataricus ATCC 35092, Saccharolobus solfataricus DSM 1617 [Motoyama 2017]
- molecular dynamics simulation to characterize the active site of mevalonate 5-diphosphate decarboxylase to predict a probable mechanism in the transition state; Saccharomyces cerevisiae [Weerasinghe 2010]
- no substrate: mevalonate 5-phosphate; Saccharolobus solfataricus, Saccharolobus solfataricus P2, Saccharolobus solfataricus DSM 1617 [Nishimura 2013]
- (3R)-3-cyclopropyl-3-hydroxy-5-[[hydroxy(phosphonooxy)phosphoryl]oxy]pentanoic acid + ATP -> ?; Streptococcus pneumoniae [Lefurgy 2010]
- (3R)-3-ethyl-3-hydroxy-5-[[hydroxy(phosphonooxy)phosphoryl]oxy]pentanoic acid + ATP -> ?; Streptococcus pneumoniae [Lefurgy 2010]
- (3R)-3-hydroxy-3-(2-[[hydroxy(phosphonooxy)phosphoryl]oxy]ethyl)-4-methylpent-4-enoic acid + ATP -> ?; Streptococcus pneumoniae [Lefurgy 2010]
- (3R)-3-hydroxy-3-(2-[[hydroxy(phosphonooxy)phosphoryl]oxy]ethyl)-4-methylpentanoic acid + ATP -> ?; Streptococcus pneumoniae [Lefurgy 2010]
- (3R)-3-hydroxy-3-(2-[[hydroxy(phosphonooxy)phosphoryl]oxy]ethyl)-5-methylhexanoic acid + ATP -> ?; Streptococcus pneumoniae [Lefurgy 2010]
- (3R)-3-hydroxy-3-(2-[[hydroxy(phosphonooxy)phosphoryl]oxy]ethyl)heptanoic acid + ATP -> ?; Streptococcus pneumoniae [Lefurgy 2010]
- (3R)-3-hydroxy-3-(2-[[hydroxy(phosphonooxy)phosphoryl]oxy]ethyl)hex-4-ynoic acid + ATP -> ?; Streptococcus pneumoniae [Lefurgy 2010]
- (3R)-3-hydroxy-3-(2-[[hydroxy(phosphonooxy)phosphoryl]oxy]ethyl)hex-5-enoic acid + ATP -> ?; Streptococcus pneumoniae [Lefurgy 2010]
- (3R)-3-hydroxy-3-(2-[[hydroxy(phosphonooxy)phosphoryl]oxy]ethyl)pent-4-enoic acid + ATP -> ?; Streptococcus pneumoniae [Lefurgy 2010]
- (3R)-3-hydroxy-3-(2-[[hydroxy(phosphonooxy)phosphoryl]oxy]ethyl)pent-4-ynoic acid + ATP -> ?; Streptococcus pneumoniae [Lefurgy 2010]
- ATP + (R)-5-diphosphomevalonate -> ADP + phosphate + isopentenyl diphosphate + CO2; Sus scrofa, Gallus gallus, Saccharomyces cerevisiae, Saccharolobus solfataricus, Saccharolobus solfataricus P2, Saccharolobus solfataricus DSM 1617, Staphylococcus epidermidis, Bacopa monnieri, Hevea brasiliensis [Chiew 1987, Jabalquinto 1987, Krepkiy 2005, Nishimura 2013, Skaff 2015, Abbassi 2015, Wu 2018]
- ATP + (R)-5-diphosphomevalonate -> ADP + phosphate + isopentenyl diphosphate + CO2 (formation of isopentenyl diphosphate through the ATP-dependent phosphorylation of the 3-hydroxyl group of (R)-5-diphosphomevalonate followed by decarboxylation coupled with the elimination of the 3-phosphate group); Saccharolobus solfataricus, Saccharolobus solfataricus P2, Saccharolobus solfataricus JCM 11322, Saccharolobus solfataricus ATCC 35092, Saccharolobus solfataricus DSM 1617 [Motoyama 2017]
- ATP + (R,S)-5-diphosphomevalonate => ADP + phosphate + isopentenyl diphosphate + CO2; Staphylococcus epidermidis [Barta 2011]
- ATP + 3-hydroxy-3-methylbutyrate -> ADP + isobutene + CO2 (product: isobutene is identified by gas chromatography with flame ionization detection as well as by GC-mass spectrometry. Isobutene is an important commercial chemical used for the synthesis of butyl rubber, terephthalic acid, specialty chemicals, and a gasoline performance additive known as alkylate); Saccharomyces cerevisiae [Gogerty 2010]
- ATP + 5-diphosphomevalonate -> ADP + phosphate + isopentenyl diphosphate + CO2; Saccharomyces cerevisiae, Gallus gallus, Rattus norvegicus, Pisum sativum, Arachis hypogaea, Vigna radiata, Oryza sativa, Sus scrofa, Homo sapiens, Mus musculus, Trypanosoma brucei, Staphylococcus aureus, Ginkgo biloba, Flavobacterium johnsoniae [Cardemil 1983, Jabalquinto 1983, Gonzalez-Pacanowska 1985, Jabalquinto 1981, Lalitha 1985, Chiew 1987, Jabalquinto 1987, Iyengar 1986, Gonzalez-Pacanowska 1986, Nunez 1997, Toth 1996, Michihara 1997, Alvear 1989, Jabalquinto 1989, Hulcher 1991, Sawamura 1992, Iglesias 1989, Michihara 2002, Krepkiy 2005, Krepkiy 2004, Qiu 2006a, Qiu 2006b, Qiu 2007, Byres 2007, Pang 2006]
- ATP + 5-diphosphomevalonate -> ADP + phosphate + isopentenyl diphosphate + CO2; further papers [Wang 2008, Voynova 2008, Michihara 2008, Hayakawa 2017]
- ATP + 5-diphosphomevalonate -> ADP + phosphate + isopentenyl diphosphate + CO2 (high specificity for ATP); Gallus gallus, Cymbopogon citratus [Alvear 1982, Cardemil 1985, Lalitha 1985]
- CTP + 5-diphosphomevalonate -> CDP + phosphate + isopentenyl diphosphate + CO2 (12% of the activity with ATP); Mus musculus [Michihara 2002]
- CTP + 5-diphosphomevalonate -> CDP + phosphate + isopentenyl diphosphate + CO2 (about 10% of the activity with ATP); Cymbopogon citratus [Lalitha 1985]
- CTP + 5-diphosphomevalonate -> CDP + phosphate + isopentenyl diphosphate + CO2 (no activity); Sus scrofa [Chiew 1987]
- dATP + 5-diphosphomevalonate -> dADP + phosphate + isopentenyl diphosphate + CO2 (about 59% of the activity with ATP); Sus scrofa [Chiew 1987]
- diphosphomevalonate + ATP -> isopentenyl diphosphate + ADP; Streptococcus pneumoniae [Lefurgy 2010]
- GTP + 5-diphosphomevalonate -> GDP + phosphate + isopentenyl diphosphate + CO2 (25% of the activity with ATP); Mus musculus [Michihara 2002]
- GTP + 5-diphosphomevalonate -> GDP + phosphate + isopentenyl diphosphate + CO2 (about 10% of the activity with ATP); Sus scrofa [Chiew 1987]
- GTP + 5-diphosphomevalonate -> GDP + phosphate + isopentenyl diphosphate + CO2 (about 15% of the activity with ATP); Cymbopogon citratus [Lalitha 1985]
- ITP + 5-diphosphomevalonate -> IDP + phosphate + isopentenyl diphosphate + CO2 (about 6% of the activity with ATP); Sus scrofa [Chiew 1987]
- UTP + 5-diphosphomevalonate -> UDP + phosphate + isopentenyl diphosphate + CO2 (13% of the activity with ATP); Mus musculus [Michihara 2002]

Cofactors:
- ATP; Saccharomyces cerevisiae, Trypanosoma brucei, Staphylococcus aureus, Rattus norvegicus, Homo sapiens, Mus musculus, Streptococcus pneumoniae, Staphylococcus epidermidis [Byres 2007, Wang 2008, Voynova 2008, Michihara 2008, Reuther 2011, Barta 2011]
- ATP (1 mM ATP4- above that complexed at the substrate. MgATP2- decreases the Km from 0.45 mM to 0.15 mM); Sus scrofa [Chiew 1987]
- ATP (activates); Gallus gallus [Jabalquinto 1987]

Metals and ions:
- divalent cation required; Bacopa monnieri [Abbassi 2015]
- Ba2+ (4 mM, activates at 17% of the activity of Mg2+); Sus scrofa [Chiew 1987]
- Ca2+ (4 mM, activates at 44% of the activity of Mg2+); Sus scrofa [Chiew 1987]
- Cd2+ (MgCd2, activates at 37% of the activity of Mn2+); Gallus gallus [Jabalquinto 1987]
- Co2+ (4 mM, activates at 13% of the activity of Mg2+); Sus scrofa [Chiew 1987]
- Co2+ (Mn2+ and Co2+ are the best activators for the 45000 MW enzyme form); Rattus norvegicus [Michihara 1997]
- Co2+ (divalent metal ion required, Mg2+ can be substituted by Mn2+ or Co2+); Mus musculus [Michihara 2002]
- Co2+ (divalent metal ion required, Mg2+, Mn2+ or Co2+); Rattus norvegicus [Michihara 1997]
- Mg2+ (20 mM, required for activity); Homo sapiens [Voynova 2008]
- Mg2+ (4 mM, activates); Sus scrofa [Chiew 1987]
- Mg2+ (MgATP2-, activates at 14% of the activity with Mn2+); Gallus gallus [Jabalquinto 1987]
- Mg2+ (divalent cation required, Mg2+ and Mn2+ being most effective); Gallus gallus [Cardemil 1985]
- Mg2+ (divalent cation required, Mg2+ is most effective, maximal activity at 1 mM); Gallus gallus [Alvear 1982]
- Mg2+ (divalent metal ion required, Mg2+ can be substituted by Mn2+ or Co2+); Mus musculus [Michihara 2002]
- Mg2+ (divalent metal ion required, Mg2+, Mn2+ or Co2+); Rattus norvegicus [Michihara 1997]
- Mg2+ (optimum activity in presence of Mg2+); Bacopa monnieri [Abbassi 2015]
- Mg2+ (required); Cymbopogon citratus, Staphylococcus epidermidis [Lalitha 1985, Barta 2011]
- Mg2+ (required, bound to ATP); Staphylococcus epidermidis [Barta 2012]
- Mn2+ (4 mM, activates at 37% of the activity of Mg2+); Sus scrofa [Chiew 1987]
- Mn2+ (Mn2+ and Co2+ are the best activators for the 45000 MW enzyme form); Rattus norvegicus [Michihara 1997]
- Mn2+ (Mn2+ is the best activator for the 37000 MW enzyme form); Rattus norvegicus [Michihara 1997]
- Mn2+ (MnATP2-, best activator); Gallus gallus [Jabalquinto 1987]
- Mn2+ (can partially replace Mg2+); Cymbopogon citratus [Lalitha 1985]
- Mn2+ (divalent cation required, Mg2+ and Mn2+ being most effective); Gallus gallus [Cardemil 1985]
- Mn2+ (divalent metal ion required, Mg2+ can be substituted by Mn2+ or Co2+); Mus musculus [Michihara 2002]
- Mn2+ (divalent metal ion required, Mg2+, Mn2+ or Co2+); Rattus norvegicus [Michihara 1997]
- Ni2+ (4 mM, activates at 20% of the activity of Mg2+); Sus scrofa [Chiew 1987]
- Sr2+ (4 mM, activates at 22% of the activity of Mg2+); Sus scrofa [Chiew 1987]

Activators (+):
- no requirement for SH-containing reagents for activity; Gallus gallus [Alvear 1982]
- the enzyme posseses a functional dithiol that is important for substrate binding; Gallus gallus [Alvear 1989]
- ATP (required); Mus musculus [Michihara 2002]

Inhibitors (-):
- probucol decreases mevalonate pyrophosphate decarboxylase in the rat liver; Rattus norvegicus [Michihara 2003b]
- (2E)-3,7-dimethylocta-2,6-dien-1-yl 2-(4-hydroxy-4-methyl-6-oxotetrahydro-2H-pyran-2-yl)ethyl diphosphate; Rattus norvegicus [Qiu 2006a]
- (2E)-3,7-dimethylocta-2,6-dien-1-yl 4-(4-hydroxy-4-methyl-6-oxotetrahydro-2H-pyran-2-yl)butyl diphosphate; Rattus norvegicus [Qiu 2006a]
- (R)-6-fluoromevalonate diphosphate; Staphylococcus epidermidis [Barta 2011]
- (R,S)-diphosphoglycolyl proline (competitive inhibitor); Staphylococcus epidermidis [Barta 2011]
- 1-(diphosphenyloxy)-3,4-dimethylpentan-3-ol; Rattus norvegicus [Qiu 2007]
- 1-(diphosphenyloxy)-3-methylpentan-3-ol; Rattus norvegicus [Qiu 2007]
- 1-(diphosphenyloxy)-5-fluoro-3-methylpentan-3-ol; Rattus norvegicus [Qiu 2007]
- 2,2-difluoromevalonate 5-diphosphate; Rattus norvegicus [Qiu 2007]
- 2-fluoromevalonate 5-diphosphate (irreversible inhibitor); Rattus norvegicus [Qiu 2006b, Qiu 2007]
- 24S-hydroxycholesterol (down-regulates the expression); Rattus norvegicus [Wang 2008]
- 3-ethyl-2-fluoro-3,5-dihydroxy-pentanate 5-diphosphate; Rattus norvegicus [Qiu 2007]
- 4-(diphosphenyloxy)-2-methylbutan-2-ol; Rattus norvegicus [Qiu 2007]
- 4-(diphosphenyloxy)-2-phenylbutan-2-ol; Rattus norvegicus [Qiu 2007]
- 5,5'-dithiobis(2-nitrobenzoate) (presence of substrate ATP or mevalonate 5-diphosphate protects effectively against inactivation); Gallus gallus [Alvear 1989]
- 6-fluoromevalonate 5-diphosphate (competitive inhibitor with respect to 5-diphosphomevalonate); Homo sapiens [Voynova 2008]
- 6-fluoromevalonate diphosphate (competitive); Staphylococcus epidermidis [Barta 2012]
- 6-fluoromevalonate diphosphate (forms stable hydrogen bonds with residues Arg144, Arg193, Lys21, Ser107, and Tyr18, as well as stable hydrophobic interactions with Tyr18, Trp19, and Met196); Staphylococcus aureus [Addo 2016]
- 6-fluoromevalonate diphosphate (negligible inhibition); Haloferax volcanii [Vannice 2014]
- 6-fluoromevalonate monophosphate (strong inhibition); Haloferax volcanii [Vannice 2014]
- adenosine 5'-O-(3-thiotriphosphate); Gallus gallus [Cardemil 1985, Jabalquinto 1989]
- arsenite-2,3-dimercapto-1-propanol; Gallus gallus [Alvear 1989]
- Cd2+; Gallus gallus [Jabalquinto 1987, Alvear 1989]
- citrate; Gallus gallus [Cardemil 1985]
- citrate (inhibits below pH 4.8); Gallus gallus [Alvear 1982]
- Diamide; Gallus gallus [Alvear 1989]
- diphosphoglycolyl proline (competitive inhibitor with respect to 5-diphosphomevalonate); Homo sapiens [Voynova 2008]
- diphosphoglycolyl-L-proline (competitive); Staphylococcus epidermidis [Barta 2012]
- diphosphoglycolylproline; Saccharomyces cerevisiae, Staphylococcus aureus [Krepkiy 2005, Addo 2016]
- DTNB (10 mM, 60% inhibition); Mus musculus [Michihara 2002]
- eriochrome black A (competitive with regard to (R)-5-diphosphomevalonate, inhibits both enzymatic activity and bacterial growth); Staphylococcus epidermidis [Skaff 2015]
- Eriochrome Black T (competitive with regard to (R)-5-diphosphomevalonate, inhibits both enzymatic activity and bacterial growth); Staphylococcus epidermidis [Skaff 2015]
- Eriochrome blue black (competitive with regard to (R)-5-diphosphomevalonate, inhibits both enzymatic activity and bacterial growth); Staphylococcus epidermidis [Skaff 2015]
- ferulate; Cymbopogon citratus [Lalitha 1985]
- geranyl diphosphate; Rattus norvegicus [Qiu 2006b]
- iodoacetic acid (10 mM, 15% inhibition); Mus musculus [Michihara 2002]
- methylmethanethiosulfonate (presence of substrate ATP or mevalonate 5-diphosphate protects effectively against inactivation); Gallus gallus [Alvear 1989]
- mevalonate (mixed inhibition); Gallus gallus [Jabalquinto 1989]
- mevalonate 5-phosphate (mixed inhibition); Gallus gallus [Jabalquinto 1989]
- MgADP-; Sus scrofa [Chiew 1987]
- Mn2+; Gallus gallus [Jabalquinto 1987]
- NEM (10 mM, 40% inhibition); Mus musculus [Michihara 2002]
- P'-geranyl 2-fluoromevalonate 5-diphosphate (irreversible inhibitor); Rattus norvegicus [Qiu 2006b]
- P'-geranyl 3,5,8-trihydroxy-3-methyloctanate 8-diphosphate; Rattus norvegicus [Qiu 2006a]
- p-chloromercuribenzene sulfonic acid (10 mM, 50% inhibition); Mus musculus [Michihara 2002]
- p-coumarate; Cymbopogon citratus [Lalitha 1985]
- Phenylarsine oxide; Gallus gallus [Alvear 1989]
- Phenylglyoxal (inactivation follows pseudo-first-order kinetics); Gallus gallus [Jabalquinto 1983]
- phloroglucinol carboxylic acid; Cymbopogon citratus [Lalitha 1985]
- phosphate; Gallus gallus [Alvear 1982]
- Phthalate; Gallus gallus [Alvear 1982, Cardemil 1985]
- protocatechuate; Cymbopogon citratus [Lalitha 1985]
- Resorcyclic acid; Cymbopogon citratus [Lalitha 1985]
- triflouromevalonate diposphate (molecular dynamics simulation for the inhibitor bound complex); Saccharomyces cerevisiae [Weerasinghe 2010]
- Zn2+; Gallus gallus [Jabalquinto 1987]

References:
[Alvear 1982] Alvear, M.; Jabalquinto, A.M.; Eyzaguirre, J.; Cardemil, E. Purification and characterization of avian liver mevalonate-5-pyrophosphate decarboxylase (1982), Biochemistry, 21, 4646-4650.
[Cardemil 1983] Cardemil, E.; Jabalquinto, A.M. The mechanism of action of mevalonate-5-pyrophosphate decarboxylase (1983), Trends Biochem. Sci., 8, 7.
[Jabalquinto 1983] Jabalquinto, A.M.; Eyzaguirre, J.; Cardemil, E. Evidence of essential arginyl residues in chicken liver mevalonate-5-pyrophosphate decarboxylase (1983), Arch. Biochem. Biophys., 225, 338-343.
[Gonzalez-Pacanowska 1985] Gonzalez-Pacanowska, D.; Marco, C.; Garcia-Martinez, J.; Garcia-Peregrin, E. Role of mevalonate-5-pyrophosphate decarboxylase in the regulation of chick intestinal cholesterogenesis (1985), Biochim. Biophys. Acta, 833, 449-455.
[Cardemil 1985] Cardemil, E.; Jabalquinto, A.M. Mevalonate 5-pyrophosphate decarboxylase from chicken liver (1985), Methods Enzymol., 110, 86-92.
[Jabalquinto 1981] Jabalquinto, A.M.; Cardemil, E. The effect of diabetes, nutritional factors, and sex on rat liver and kidney mevalonate kinase, mevalonate-5-phosphate kinase, and mevalonate-5-pyrophosphate decarboxylase (1981), Arch. Biochem. Biophys., 210, 132-139.
[Lalitha 1985] Lalitha, R.; George, R.; Ramasarma, T. Mevalonate decarboxylation in lemon grass leaves (1985), Phytochemistry, 24, 2569-2571.
[Chiew 1987] Chiew, Y.E.; O'Sullivan, W.J.; Lee, Ch.S. Studies on pig liver mevalonate-5-diphosphate decarboxylase (1987), Biochim. Biophys. Acta, 916, 271-278.
[Jabalquinto 1987] Jabalquinto, A.M.; Cardemil, E. Kinetic effect of ATP, divalent metal ions and pH on chicken liver mevalonate 5-diphosphate decarboxylase (1987), Biochim. Biophys. Acta, 916, 172-178.
[Iyengar 1986] Iyengar, R.; Cardemil, E.; Frey, P.A. Mevalonate-5-diphosphate decarboxylase: stereochemical course of ATP-dependent phosphorylation of mevalonate 5-diphosphate (1986), Biochemistry, 25, 4693-4698.
[Gonzalez-Pacanowska 1986] Gonzalez-Pacanowska, D.; Marco, C.; Garcia-Martinez, J.; Garcia-Peregrin, E. Effects of different nutritional conditions on chick liver mevalonate-activating enzymes (1986), Biochim. Biophys. Acta, 875, 605-609.
[Nunez 1997] Nunez, A.; Castillo, M.; Iglesias, J.; Martinez-Cayuela, M.; Gonzales-Pacanowska, D.; Garcia-Peregrin, E. Regulation of mevalonate 5-pyrophosphate decarboxylase in HeLa cells. Inhibition of enzymatic protein synthesis by serum lipoproteins (1997), Int. J. Biochem. Cell Biol., 29, 1037-1041.
[Toth 1996] Toth, M.J.; Huwyler, L.; Park, J. Purification of rat liver mevalonate pyrophosphate decarboxylase (1996), Prep. Biochem. Biotechnol., 26, 47-51.
[Michihara 1997] Michihara, A.; Sawamura, M.; Nara, Y.; Ikeda, K.; Yamori, Y. Purification and characterization of two mevalonate pyrophosphate decarboxylases from rat liver: a novel molecular species of 37 kDa (1997), J. Biochem., 122, 647-654.
[Alvear 1989] Alvear, M.; Jabalquinto, A.M.; Cardemil, E. Inactivation of chicken liver mevalonate 5-diphosphate decarboxylase by sulfhydryl-directed reagents: evidence of a functional dithiol (1989), Biochim. Biophys. Acta, 994, 7-11.
[Jabalquinto 1989] Jabalquinto, A.M.; Cardemil, E. Substrate binding order in mevalonate 5-diphosphate decarboxylase from chicken liver (1989), Biochim. Biophys. Acta, 996, 257-259.
[Hulcher 1991] Hulcher, F.H. Modification of the radiochemical assay of rat liver mevalonate-5-diphosphate decarboxylase and induction and stabilization of the activity (1991), Biochem. Biophys. Res. Commun., 181, 1449-1455.
[Sawamura 1992] Sawamura, M.; Nara, Y.; Yamori, Y. Liver mevalonate 5-pyrophosphate decarboxylase is responsible for reduced serum cholesterol in stroke-prone spontaneously hypertensive rat (1992), J. Biol. Chem., 267, 6051-6055.
[Iglesias 1989] Iglesias, J.; Gonzalez-Pacanowska, D.; Marco, C.; Garcia-Peregrin, E. Regulation of mevalonate 5-pyrophosphate decarboxylase in isolated cells from chick intestinal epithelium (1989), Biochem. J., 260, 333-337.
[Michihara 2001a] Michihara, A.; Akasaki, K.; Yamori, Y.; Tsuji, H. Tissue distribution of a major mevalonate pyrophosphate decarboxylase in rats (2001), Biol. Pharm. Bull., 24, 1231-1234.
[Michihara 2001b] Michihara, A.; Sawamura, M.; Yamori, Y.; Akasaki, K.; Tsuji, H. Mevalonate pyrophosphate decarboxylase is predominantly located in the cytosol of rat hepatocytes (2001), Biol. Pharm. Bull., 24, 1235-1240.
[Michihara 2001c] Michihara, A.; Sawamura, M.; Yamori, Y.; Akasaki, K.; Tsuji, H. Difference in subcellular distribution between 45- and 37-kDa mevalonate pyrophosphate decarboxylase in rat liver (2001), Biol. Pharm. Bull., 24, 1347-1350.
[Michihara 2002] Michihara, A.; Akasaki, K.; Yamori, Y.; Tsuji, H. Purification and characterization of mouse mevalonate pyrophosphate decarboxylase (2002), Biol. Pharm. Bull., 25, 302-306.
[Michihara 2003a] Michihara, A.; Akasaki, K.; Yamori, Y.; Tsuji, H. Change in the protein level of mevalonate pyrophosphate decarboxylase in tissues of mouse by pravastatin (2003), Biol. Pharm. Bull., 26, 1082-1085.
[Michihara 2003b] Michihara, A.; Sawamura, M.; Yamori, Y.; Akasaki, K.; Tsuji, H. Probucol decreases mevalonate pyrophosphate decarboxylase in the rat liver (2003), Biol. Pharm. Bull., 26, 1484-1486.
[Michihara 2003c] Michihara, A.; Akasaki, K.; Yamori, Y.; Tsuji, H. Subcellular distribution of mouse mevalonate pyrophosphate decarboxylase (2003), Biol. Pharm. Bull., 26, 579-584.
[Cordier 1999a] Cordier, H.; Lacombe, C.; Karst, F.; Berges, T. The Saccharomyces cerevisiae mevalonate diphosphate decarboxylase (erg19p) forms homodimers in vivo, and a single substitution in a structurally conserved region impairs dimerization (1999), Curr. Microbiol., 38, 290-294.
[Hogenboom 2004] Hogenboom, S.; Tuyp, J.J.M.; Espeel, M.; Koster, J.; Wanders, R.J.A.; Waterham, H.R. Human mevalonate pyrophosphate decarboxylase is localized in the cytosol (2004), Mol. Genet. Metab., 81, 216-224.
[Cordier 1999b] Cordier, H.; Karst, F.; Berges, T. Heterologous expression in Saccharomyces cerevisiae of an Arabidopsis thaliana cDNA encoding mevalonate diphosphate decarboxylase (1999), Plant Mol. Biol., 39, 953-967.
[Byres 2005] Byres, E.; Martin, D.M.A.; Hunter, W.N. A preliminary crystallographic analysis of the putative mevalonate diphosphate decarboxylase from Trypanosoma brucei (2005), Acta Crystallogr. Sect. F, F61, 581-584.
[Krepkiy 2005] Krepkiy, D.V.; Miziorko, H.M. Investigation of the functional contributions of invariant serine residues in yeast mevalonate diphosphate decarboxylase (2005), Biochemistry, 44, 2671-2677.
[Krepkiy 2004] Krepkiy, D.; Miziorko, H.M. Identification of active site residues in mevalonate diphosphate decarboxylase: implications for a family of phosphotransferases (2004), Protein Sci., 13, 1875-1881.
[Qiu 2006a] Qiu, Y.; Li, D. Bifunctional inhibitors of mevalonate kinase and mevalonate 5-diphosphate decarboxylase (2006), Org. Lett., 8, 1013-1016.
[Qiu 2006b] Qiu, Y.; Li, D. Inhibition of mevalonate 5-diphosphate decarboxylase by fluorinated substrate analogs (2006), Biochim. Biophys. Acta, 1760, 1080-1087.
[Qiu 2007] Qiu, Y.; Gao, J.; Guo, F.; Qiao, Y.; Li, D. Mutation and inhibition studies of mevalonate 5-diphosphate decarboxylase (2007), Bioorg. Med. Chem. Lett., 17, 6164-6168.
[Byres 2007] Byres, E.; Alphey, M.S.; Smith, T.K.; Hunter, W.N. Crystal structures of Trypanosoma brucei and Staphylococcus aureus mevalonate diphosphate decarboxylase inform on the determinants of specificity and reactivity (2007), J. Mol. Biol., 371, 540-553.
[Pang 2006] Pang, Y.; Shen, G.; Berges, T.; Cardier, H.; Wu, W.; Sun, X.; Tang, K. Molecular cloning, characterization and heterologous expression in Saccharomyces cerevisiae of a mevalonate diphosphate decarboxylase cDNA from Ginkgo biloba (2006), Physiol. Plant., 127, 19-27.
[Wang 2008] Wang, Y.; Muneton, S.; Sjoevall, J.; Jovanovic, J.N.; Griffiths, W.J. The effect of 24S-hydroxycholesterol on cholesterol homeostasis in neurons: quantitative changes to the cortical neuron proteome (2008), J. Proteome Res., 7, 1606-1614.
[Voynova 2008] Voynova, N.E.; Fu, Z.; Battaile, K.P.; Herdendorf, T.J.; Kim, J.J.; Miziorko, H.M. Human mevalonate diphosphate decarboxylase: characterization, investigation of the mevalonate diphosphate binding site, and crystal structure (2008), Arch. Biochem. Biophys., 480, 58-67.
[Michihara 2008] Michihara, A.; Morita, S.; Toda, K.; Akasaki, K.; Tsuji, H. Mevalonate pyrophosphate decarboxylase is predominantly located in the cytosol of both B16 and B16F10 cells in mouse melanoma treated with lovastatin (2008), J. Health Sci., 54, 216-223.
[Shimatani 2009] Shimatani, M.; Michihara, A.; Akasaki, K. Tissue distribution of mevalonate pyrophosphate decarboxylase in guinea pig (2009), Biol. Pharm. Bull., 32, 1476-1479.
[Ren 2010] Ren, A.; Qin, L.; Shi, L.; Dong, X.; Mu, D.S.; Li, Y.X.; Zhao, M.W. Methyl jasmonate induces ganoderic acid biosynthesis in the basidiomycetous fungus Ganoderma lucidum (2010), Biores. Technol., 101, 6785-6790.
[Lefurgy 2010] Lefurgy, S.T.; Rodriguez, S.B.; Park, C.S.; Cahill, S.; Silverman, R.B.; Leyh, T.S. Probing ligand-binding pockets of the mevalonate pathway enzymes from Streptococcus pneumoniae (2010), J. Biol. Chem., 285, 20654-20663.
[Weerasinghe 2010] Weerasinghe, S.; Samantha Dassanayake, R. Simulation of structural and functional properties of mevalonate diphosphate decarboxylase (MVD) (2010), J. Mol. Model., 16, 489-498.
[Rothwell 2009] Rothwell, C.; Lebreton, A.; Young Ng, C.; Lim, J.Y.; Liu, W.; Vasudevan, S.; Labow, M.; Gu, F.; Gaither, L.A. Cholesterol biosynthesis modulation regulates dengue viral replication (2009), Virology, 389, 8-19.
[Gogerty 2010] Gogerty, D.S.; Bobik, T.A. Formation of isobutene from 3-hydroxy-3-methylbutyrate by diphosphomevalonate decarboxylase (2010), Appl. Environ. Microbiol., 76, 85004-8010.
[Reuther 2011] Reuther, G.; Harris, R.; Girvin, M.; Leyh, T.S. Backbone 1H, 13C, 15N NMR assignments of the unliganded and substrate ternary complex forms of mevalonate diphosphate decarboxylase from Streptococcus pneumoniae (2011), Biomol. NMR Assign., 5, 11-14.
[Barta 2011] Barta, M.L.; Skaff, D.A.; McWhorter, W.J.; Herdendorf, T.J.; Miziorko, H.M.; Geisbrecht, B.V. Crystal structures of Staphylococcus epidermidis mevalonate diphosphate decarboxylase bound to inhibitory analogs reveal new insight into substrate binding and catalysis (2011), J. Biol. Chem., 286, 23900-23910.
[Michihara 2010] Michihara, A.; Shimatani, M.; Akasaki, K. Comparison of the gene expression levels of mevalonate pyrophosphate decarboxylase between stroke-prone spontaneously hypertensive and Wistar Kyoto rats (2010), J. Health Sci., 56, 733-737.
[Nishimura 2013] Nishimura, H.; Azami, Y.; Miyagawa, M.; Hashimoto, C.; Yoshimura, T.; Hemmi, H. Biochemical evidence supporting the presence of the classical mevalonate pathway in the thermoacidophilic archaeon Sulfolobus solfataricus (2013), J. Biochem., 153, 415-420.
[Barta 2012] Barta, M.L.; McWhorter, W.J.; Miziorko, H.M.; Geisbrecht, B.V. Structural basis for nucleotide binding and reaction catalysis in mevalonate diphosphate decarboxylase (2012), Biochemistry, 51, 5611-5621.
[Vannice 2014] Vannice, J.C.; Skaff, D.A.; Keightley, A.; Addo, J.K.; Wyckoff, G.J.; Miziorko, H.M. Identification in Haloferax volcanii of phosphomevalonate decarboxylase and isopentenyl phosphate kinase as catalysts of the terminal enzyme reactions in an archaeal alternate mevalonate pathway (2014), J. Bacteriol., 196, 1055-1063.
[Shi 2012] Shi, L.; Qin, L.; Xu, Y.; Ren, A.; Fang, X.; Mu, D.; Tan, Q.; Zhao, M. Molecular cloning, characterization, and function analysis of a mevalonate pyrophosphate decarboxylase gene from Ganoderma lucidum (2012), Mol. Biol. Rep., 39, 6149-6159.
[Simkin 2011] Simkin, A.J.; Guirimand, G.; Papon, N.; Courdavault, V.; Thabet, I.; Ginis, O.; Bouzid, S.; Giglioli-Guivarch, N.; Clastre, M. Peroxisomal localisation of the final steps of the mevalonic acid pathway in planta (2011), Planta, 234, 903-914.
[Hattori 2015] Hattori, A.; Unno, H.; Goda, S.; Motoyama, K.; Yoshimura, T.; Hemmi, H. In vivo formation of the protein disulfide bond that enhances the thermostability of diphosphomevalonate decarboxylase, an intracellular enzyme from the hyperthermophilic archaeon Sulfolobus solfataricus (2015), J. Bacteriol., 197, 3463-3471.
[Kim 2014] Kim, Y.K.; Kim, Y.B.; Uddin, M.R.; Lee, S.; Kim, S.U.; Park, S.U. Enhanced triterpene accumulation in Panax ginseng hairy roots overexpressing mevalonate-5-pyrophosphate decarboxylase and farnesyl pyrophosphate synthase (2014), ACS Synth. Biol., 3, 773-779 .
[Skaff 2015] Skaff, D.A.; McWhorter, W.J.; Geisbrecht, B.V.; Wyckoff, G.J.; Miziorko, H.M. Inhibition of bacterial (R)-5-diphosphomevalonate decarboxylase by eriochrome compounds (2015), Arch. Biochem. Biophys., 566, 1-6 .
[Hayakawa 2017] Hayakawa, H.; Sobue, F.; Motoyama, K.; Yoshimura, T.; Hemmi, H. Identification of enzymes involved in the mevalonate pathway of Flavobacterium johnsoniae (2017), Biochem. Biophys. Res. Commun., 487, 702-708 .
[Michihara 2015] Michihara, A.; Ide, N.; Mizutani, Y.; Okamoto, M.; Uchida, M.; Matsuoka, H.; Akasaki, K. Involvement of microRNA214 and transcriptional regulation in reductions in mevalonate pyrophosphate decarboxylase mRNA levels in stroke-prone spontaneously hypertensive rat livers (2015), Biosci. Biotechnol. Biochem., 79, 1759-1770 .
[Chai 2017] Chai, J.; Wang, D.; Peng, Y.; Zhao, X.; Zhang, Q.; Li, P.; Fang, X.; Wang, M.; Cai, X. Molecular cloning, expression and immunolocalization analysis of diphosphomevalonate decarboxylase involved in terpenoid biosynthesis from Euphorbia helioscopia L. (2017), Biotechnol. Biotechnol. Equip., 31, 1106-1115 .
[Abbassi 2015] Abbassi, S.J.; Vishwakarma, R.K.; Patel, P.; Kumari, U.; Khan, B.M. Bacopa monniera recombinant mevalonate diphosphate decarboxylase Biochemical characterization (2015), Int. J. Biol. Macromol., 79, 661-668 .
[Abbassi 2016] Abbassi, S.; Patel, K.; Khan, B.; Bhosale, S.; Gaikwad, S. Functional and conformational transitions of mevalonate diphosphate decarboxylase from Bacopa monniera (2016), Int. J. Biol. Macromol., 83, 160-170 .
[Addo 2016] Addo, J.; Skaff, D.; Miziorko, H. Active site binding modes of inhibitors of Staphylococcus aureus mevalonate diphosphate decarboxylase from docking and molecular dynamics simulations (2016), J. Mol. Model., 22, 1-18 .
[Wu 2017] Wu, C.; Li, Y.; Nie, Z.; Dai, L.; Kang, G.; Zeng, R. Molecular cloning and expression analysis of the mevalonate diphosphate decarboxylase gene from the latex of Hevea brasiliensis (2017), Tree Genet. Genomes, 13, 22 .
[Wu 2018] Wu, C.; Lan, L.; Li, Y.; Nie, Z.; Zeng, R. The relationship between latex metabolism gene expression with rubber yield and related traits in Hevea brasiliensis (2018), BMC Genomics, 19, 897 .
[Motoyama 2017] Motoyama, K.; Unno, H.; Hattori, A.; Takaoka, T.; Ishikita, H.; Kawaide, H.; Yoshimura, T.; Hemmi, H. A single amino acid mutation converts (R)-5-diphosphomevalonate decarboxylase into a kinase (2017), J. Biol. Chem., 292, 2457-2469 .